Reaction: H+ + NADPH + 3-Chlorobenzaldehyde <-> NADP+ + 3-Chlorobenzyl alcohol (SABIO-RK)

Bos taurus: alcohol dehydrogenase (NADP+) (EC 1.1.1.2), AKR1A1 (Q3ZCJ2). Source: Purification and Characterization of a Reduced Nicotinamide Adenine Dinucleotide Phosphate-linked Aldehyde Reductase from Brain (PMID 4393513).
  3-Chlorobenzaldehyde + NADPH => NADP+ + 3-Chlorobenzyl alcohol; pH 7, 22 °C; Km(3-Chlorobenzaldehyde) 7e-06 M, concentration(NADPH) 0.00016 M, Vmax 7.25e-07 mol s^-1 g^-1
Candida intermedia: aldehyde reductase (EC 1.1.1.21). Source: Catalytic reaction profile for NADH-dependent reduction of aromatic aldehydes by xylose reductase from Candida tenuis (PMID 12003638).
  NADPH + 3-Chlorobenzaldehyde => 3-Chlorobenzyl alcohol + NADP+; kcat/Km(3-Chlorobenzaldehyde) 1.35e+04 M^-1 s^-1, concentration(Enzyme) 2e-08 M, concentration(NADPH) 0.0002 M
Homo sapiens: alcohol dehydrogenase (NADP+) (EC 1.1.1.2).
  H+ + NADPH + 3-Chlorobenzaldehyde => NADP+ + 3-Chlorobenzyl alcohol; rate law Michaelis-Menten; recombinant; pH 7, 25 °C; kcat 0.15 ± 0.01667 s^-1, Km(3-Chlorobenzaldehyde) 0.001913 ± 0.000249 M, kcat/Km(3-Chlorobenzaldehyde) 83.33 M^-1 s^-1, concentration(NADPH) 0.0002 M
  3-Chlorobenzaldehyde + NADPH + H+ => 3-Chlorobenzyl alcohol + NADP+; rate law Michaelis-Menten; recombinant; pH 7, 25 °C; Km(3-Chlorobenzaldehyde) 0.002413 ± 0.000232 M, kcat/Km(3-Chlorobenzaldehyde) 3333 M^-1 s^-1, kcat 7.367 ± 0.1167 s^-1, concentration(NADPH) 0.0002 M